Siglece
Organism: Mus musculus
Protein name: Sialic acid-binding Ig-like lectin 12

Receptors in cell-cell communication lists:
1. Muc1 (Mucin-1): listed by ConnectomeDB2025; inferred from the human pair; PMID 24045940, 27595232